Sodium-coupled phosphate cotransporters

Organism: Homo sapiens
Source: Reactome R-HSA-427652; GO: phosphate ion transmembrane transport (GO:0035435)

Parent pathway: SLC-mediated transport of inorganic anions
Contains the pathways:
- Type II Na+/Pi cotransporters

Phosphorus is an essential element that is critical for structural and metabolic roles in all living organisms. Cells obtain phosphorus in the form of negatively-charged inorganic phosphate (Pi). Two SLC families transport phosphate in mammals; SLC34 (Murer H et al, 2004) and SLC20 (Collins JF et al, 2004). Both are secondary-active, Na+-coupled transporter systems which use the inward Na+ gradient (from the Na+-K+-ATPase) to drive phosphate influx into cells (Virkki LV et al, 2007).
Evidence (PubMed): 12750889, 12759754, 17581921

Steps (the source gives no order):

Step 1. Type I Na+-coupled phosphate co-transport
Four SLC17 genes are thought to encode type I Na+-dependent phosphate co-transporters in humans. SLC17A1 (NPT1) encodes Na+-dependent phosphate co-transporter 1 (Na/Pi-4). It is abundant in human kidney cortex, liver and brain and is important for the resorption of phosphate by the kidney. It does this by actively transporting phosphate into cells via Na+ cotransport in the renal brush border membrane (Chong SS et al, 1993).
Three close relatives of NPT1 have been identified through genomic analysis and designated NPT3 (SLC17A2), NPT4 (SLC17A3) and a putative small intestine sodium-dependent phosphate co-transporter (SLC17A4). None of these three proteins have been functionally characterized yet.
Na+ [extracellular region] + Pi [extracellular region] -> Na+ [cytosol] + Pi [cytosol]
Enzyme or catalyst: SLC17A1 [plasma membrane], sodium:phosphate symporter activity
Evidence (PubMed): 8288239

Step 2. Type III Na+/Pi cotransport
There are two transporters of this type; The genes SLC20A1 and SLC20A2 encode for phosphate transporters 1 and 2 (PiT1 and PiT2 respectively). They both have a broad tissue distribution and may play a general housekeeping role in phosphate transport such as absorbing phosphate from interstitial fluid and in extracellular matrix and cartilage calcification as well as in vascular calcification. These proteins were originally described as retroviral receptors for the gibbin ape leukemia virus receptor 1 (GLVR1, now called PiT1) (O'Hara et al. 1990) and GLVR2 (now called PiT2) (van Zeijl et al.1994). However, they were found to possess Na+-coupled phosphate cotransporter function (Fernandes et al. 1999). The transport is electrogenic with a stoichiometry of 2:1 (Na+:Pi).
2 Na+ [extracellular region] + Pi [extracellular region] -> 2 Na+ [cytosol] + Pi [cytosol]
Enzyme or catalyst: Type III Na+/Pi cotransporters [plasma membrane], sodium:phosphate symporter activity
Where:
  Type III Na+/Pi cotransporters = any of SLC20A1, SLC20A2
Evidence (PubMed): 2078500, 8302848, 10516278

Genes (sub-pathways included) (6): SLC17A1, SLC20A1, SLC20A2, SLC34A1, SLC34A2, SLC34A3